Velvet protein vea: a key positive regulator of growth and cordycepin biosynthesis in Cordyceps militaris
The Velvet protein vea: a key positive regulator of growth and cordycepin biosynthesis in Cordyceps militaris. Wenbin Yu, et al. Microb Cell Fact. 2026;25(NA). PMC12801468, F4

The presumed pathway by which CmVeA affects cordycepin synthesis
